EC 1.1.3.28: nucleoside oxidase

Class: Oxidoreductases (EC 1.-.-.-) > Acting on the CH-OH group of donors (EC 1.1.-.-) > With oxygen as acceptor (EC 1.1.3.-)
Reaction catalysed:
- inosine + O2 = 9-riburonosylhypoxanthine + H2O + H(+)
Rhea reactions: inosine + O2 = 9-riburonosylhypoxanthine + H2O + H(+) (RHEA:28651)
Comments:
- Other purine and pyrimidine nucleosides (as well as 2'-deoxyribonucleosides) are substrates, but ribose and nucleotides are not substrates.
- The overall reaction takes place in two separate steps, with the 5'-dehydro nucleoside being released from the enzyme to serve as substrate for the second reaction.
- Differs from EC 1.1.3.39 as it produces water rather than hydrogen peroxide.
